hexano-6-lactone + H2O = 6-hydroxyhexanoate + H(+)
Rhea reaction RHEA:69048

Left side:
- hexano-6-lactone: CHEBI:17915; formula C6H10O2, charge 0; SMILES O=C1CCCCCO1
- H2O [water]: CHEBI:15377; formula H2O, charge 0; SMILES O
Right side:
- 6-hydroxyhexanoate: CHEBI:32383; formula C6H11O3, charge -1; SMILES O=C([O-])CCCCCO
- H(+) [hydron]: CHEBI:15378; formula H, charge 1; SMILES [H+]
Reaction SMILES (left to right): O=C1CCCCCO1.[H]O[H]>>O=C([O-])CCCCCO.[H+]
Status: approved, chemically balanced.
Cross-references: MetaCyc 6-HEXANOLIDE-HYDROLYSIS-RXN; KEGG R03751

Enzymes curated in Swiss-Prot (1 proteins, 1 organisms):
- Acinetobacter sp. (strain SE19): chnC, 6-hexanolide hydrolase (Q9F7D7; physiological direction left-to-right; curator inference; PMID:10940013)

Literature: PMID:10940013, PMID:35760252, PMID:11157238
